triphenylene
Homo sapiens, Comparative Toxicogenomics Database, MeSH C009590

Triphenylene results in increased expression of mRNA:
- CYP1A1, CYP1B1, GSTA1, HMOX1 (PMID 38673911)

Interactions in context:
- [retene co-treated with benzo(a)fluorene co-treated with benzo(b)fluorene co-treated with benzo(c)fluorene co-treated with triphenylene co-treated with benzo(e)pyrene co-treated with 1,12-benzoperylene] results in increased expression of ALDH3A1 mRNA (PMID 38673911)
- [retene co-treated with benzo(a)fluorene co-treated with benzo(b)fluorene co-treated with benzo(c)fluorene co-treated with triphenylene co-treated with benzo(e)pyrene co-treated with 1,12-benzoperylene] results in increased expression of CYP1A1 mRNA (PMID 38673911)
- [retene co-treated with benzo(a)fluorene co-treated with benzo(b)fluorene co-treated with benzo(c)fluorene co-treated with triphenylene co-treated with benzo(e)pyrene co-treated with 1,12-benzoperylene] results in increased expression of CYP1B1 mRNA (PMID 38673911)
- [retene co-treated with benzo(a)fluorene co-treated with benzo(b)fluorene co-treated with benzo(c)fluorene co-treated with triphenylene co-treated with benzo(e)pyrene co-treated with 1,12-benzoperylene] results in increased expression of HMOX1 mRNA (PMID 38673911)
- [retene co-treated with benzo(a)fluorene co-treated with benzo(b)fluorene co-treated with benzo(c)fluorene co-treated with triphenylene co-treated with benzo(e)pyrene co-treated with 1,12-benzoperylene] results in increased expression of TJP2 mRNA (PMID 38673911)
